2-acylphloroglucinol 4-prenyltransferase
Rhea reaction RHEA:51764

Enzyme classification: EC 2.5.1.136, 2-acylphloroglucinol 4-prenyltransferase
Equation: phlorisovalerophenone + dimethylallyl diphosphate = 4-prenylphlorisovalerophenone + diphosphate
Left side:
- phlorisovalerophenone [3-methyl-1-(2,4,6-trihydroxyphenyl)butan-1-one]: CHEBI:15951; formula C11H14O4, charge 0; SMILES CC(C)CC(=O)c1c(O)cc(O)cc1O
- dimethylallyl diphosphate [prenyl diphosphate(3−)]: CHEBI:57623; formula C5H9O7P2, charge -3; SMILES CC(C)=CCOP(=O)([O-])OP(=O)([O-])[O-]
Right side:
- 4-prenylphlorisovalerophenone [2-(3-methylbutanoyl)-4-prenylphloroglucinol]: CHEBI:134341; formula C16H22O4, charge 0; SMILES CC(C)=CCc1c(O)cc(O)c(C(=O)CC(C)C)c1O
- diphosphate [diphosphate(3−)]: CHEBI:33019; formula HO7P2, charge -3; SMILES O=P([O-])([O-])OP(=O)([O-])O
Reaction SMILES (left to right): CC(C)CC(=O)C1=C(O)C=C(O)C=C1O.CC(C)=CCOP(=O)([O-])OP(=O)([O-])[O-]>>CC(C)=CCC1=C(O)C(C(=O)CC(C)C)=C(O)C=C1O.O=P([O-])([O-])OP(=O)([O-])O
Status: approved, chemically balanced.
Cross-references: MetaCyc RXN-7811
Specific form of: a 2-acylphloroglucinol + dimethylallyl diphosphate = a 2-acyl-4-prenylphloroglucinol + diphosphate (RHEA:51752)

Literature: PMID:22166201, PMID:25564559
